HYAL2: pathway-derived functional interactions
Reactome functional interaction network. Organism: Homo sapiens.

- HYAL2 is functionally linked, without direction, to [same complex, shared input] CD44, CHP1, HMMR, LYVE1, SLC9A1, STAB2.